kouril3 (SBML model, repository PhilippStaedter/Bachelor-Thesis)

Compartments: default_compartment (size 1)

Species
- adp: initial 0; KEGG C00008; CHEBI:16761
- atp: initial 10; CHEBI:CHEBI/15422; KEGG C00002
- bpg: initial 0; CHEBI:28907; KEGG C00236
- dhap: initial 0.03; CHEBI:16108; KEGG C00111
- f6p: initial 0.12; KEGG C00085; CHEBI:15946
- ga: initial 0; fixed
- gap: initial 0.06; CHEBI:CHEBI/17138; KEGG C00661
- glucose: symbol glc; initial 10; CHEBI:17234; KEGG C00031
- nadp: initial 0; KEGG C00006; CHEBI:18009
- nadph: initial 0.2; KEGG C00005; CHEBI:16474
- p3g: initial 1.8; KEGG C00197; CHEBI:17794
- pep: initial 5; KEGG C00074; CHEBI:44897
- pyr: initial 0.4; KEGG C00022; CHEBI:32816

Reactions
1. phosphoglycerate kinase: atp + p3g <=> adp + bpg
   rate = protPGK * ((-VmrPGK) * adp * bpg / (KpgkADP * KpgkbisP) + VmfPGK * atp * p3g / (KpgkATP * KpgkP3G)) / ((1 + adp / KiADP) * (1 + p3g / KpgkP3G * (1 + atp / KpgkATP) + bpg / KpgkbisP * (1 + adp / KpgkADP)))
   KEGG R01512
2. glyceraldehyde-3-phosphate dehydrogenase: bpg + nadph <=> gap + nadp
   rate = protGAPDH * ((-Vmarev) * gap * nadp / (Kgap * Knadp) * pi / Kpi + Vmfor * bpg * nadph / (KbisP * Knadph)) * (gap / Kgap * pi / Kpi + bpg / KbisP)^(n - 1) / ((1 + nadp / Knadp + nadph / Knadph) * (1 + (gap / Kgap)^n + (pi / Kpi)^n + (gap / Kgap * pi / Kpi + bpg / KbisP)^n))
   KEGG R01061
3. triose-phosphate isomerase: gap <=> dhap
   modifiers: pep (lowers the rate), p3g (lowers the rate)
   rate = protTIM * ((-VmrTIM) * dhap / KtimDHAP + VmfTIM * gap / KtimGAP) / (1 + dhap / KtimDHAP + gap / KtimGAP + pep / KtimPEP + p3g / KtimP3G)
   KEGG R01015
4. fructose-bisphosphate aldolase: dhap + gap <=> f6p
   rate = protALDPase * VmfALD * gap * dhap / (KaldGAP * KaldDHAP) / (1 + gap / KaldGAP + dhap / KaldDHAP + gap * dhap / (KaldGAP * KaldDHAP))
   KEGG R01068
5. v_5: gap => (nothing)
   rate = kdgap * gap
6. v_6: dhap => (nothing)
   rate = kddhap * dhap
7. v_7: bpg => (nothing)
   rate = kdbpg * bpg
8. v_8: glucose + nadp <=> nadph + ga
   rate = kGDH * nadp * glc
9. v_9: adp + pep <=> atp + pyr
   rate = kPK * adp * pep

Parameters
KaldDHAP = 0.170995; KaldF6P = 1; KaldGAP = 0.0522437; KbisP = 0.000406744; Kgap = 0.83766; KiADP = 1.14174; Knadp = 0.271013; Knadph = 0.0735253; KpgkADP = 0.0848049; KpgkATP = 9.68404; KpgkP3G = 0.541454; KpgkbisP = 5.59
Kpi = 408.523; KtimDHAP = 0.811626; KtimGAP = 0.245106; KtimP3G = 0.399822; KtimPEP = 0.660519; Vmarev = 24.054; VmfALD = 2.64096; VmfPGK = 17.3221; VmfTIM = 239.835; Vmfor = 20.6526; VmrPGK = 30.04; VmrTIM = 239.414
kGDH = 10; kPK = 10; kdbpg = 1.05824; kddhap = 0.0225; kdgap = 0.0559; n = 1.56416; pi = 0; protALDPase = 0.0036; protGAPDH = 0.0421; protPGK = 0.0034; protTIM = 0.00085